MNXR199053: reaction in the MetaNetX namespace

Reaction: (E)-caffeoyl-CoA = esculetin
Not balanced or not checked.
Compounds:
- (E)-caffeoyl-CoA (MNXM1369521; chebi:87136), C30H38N7O19P3S, charge -4, SMILES CC(C)(COP(=O)([O-])OP(=O)([O-])OC[C@H]1O[C@@H](N2C=NC3=C2N=CN=C3N)[C@H](O)[C@@H]1OP(=O)([O-])[O-])[C@@H](O)C(=O)NCCC(=O)NCCSC(=O)/C=C/C1=CC=C(O)C(O)=C1
- esculetin (MNXM8593; chebi:490095), C9H6O4, charge 0, SMILES O=C1C=CC2=CC(O)=C(O)C=C2O1

The same reaction in each source database:
- KEGG R12880: Caffeoyl-CoA <=> Esculetin
